Triticonazole (RPA 400727): biotransformation pathway (enviPath, EAWAG-SOIL)

The metabolism of triticonazole (RPA 400727) in soil starts with the hydroxylation to many different, but closely related, dihydroxy-metabolites. RPA 406341, RPA 407922 and RPA 404766 were found as the predominant (dihydroxy) soil metabolites. In minor side reactions further metabolites as RPA 406780, RPA 404886 and RPA 406203 could be observed and identified. Possibly the dihydroxy-metabolites may form trihydroxy-compounds. But all compounds subsequently degrade via soil bound species to give unextractable soil bound residues and carbon dioxide. The degradation of triticonazole is microbially mediated. The rates of degradation in aerobic soil under laboratory conditions (22°C-25°C), as presented in the reports, ranged from a half life of 145 days to a half life of 349 days (or 616 days if the biphasic nature of the degradation curve was not considered) with a mean of 269 days. These values were recalculated using modern software (TopFit 2.0) and the range was reduced to 151 days to 429 days with a mean of 237 days. Degradation was reduced at lower temperatures. At 10°C half lives between 224-707 days were derived. Additionally one extrapolated DT50 value was 614 days. Under anaerobic conditions there was little degradation so the rate could not be reliably calculated and can only be described as very slow. The major soil metabolites of triticonazole showed very different degradation behaviour. For RPA 407922 laboratory DT50 values (20°C) between 3.7 and 5.1days were found. For RPA 406341 and RPA 404766 the values were in the range of 165-330 days (1st order kinetics) and 31-46 days (1st order kinetics) respectively.